GPC5
Organism: Homo sapiens
Protein name: Glypican-5

Receptors in cell-cell communication lists:
- LRRTM4 (Leucine-rich repeat transmembrane neuronal protein 4): listed by ConnectomeDB2025; inferred from the human pair; PMID 23911103